GARRE1: pathway-derived functional interactions
Reactome functional interaction network. Organism: Homo sapiens.

GARRE1 is functionally linked, without direction, to [same complex, shared input] RAC1, RAC2.